Organism: Pseudomonas aeruginosa PAO1
Location: Cytoplasmic
General function: oxidation-reduction process, metabolic process
Specific function: acyl-CoA dehydrogenase activity, oxidoreductase activity, acting on the CH-CH group of donors, flavin adenine dinucleotide binding

## Reactions
a 2,3,4-saturated fatty acyl CoA + an oxidized electron-transfer flavoprotein + H + => a trans-2-enoyl-CoA + a reduced electron-transfer flavoprotein
a 2,3,4-saturated fatty acyl CoA + an oxidized electron-transfer flavoprotein + H+ => a trans-2-enoyl-CoA + a reduced electron-transfer flavoprotein

## Gene Ontology
Function: acyl-CoA dehydrogenase activity; oxidoreductase activity, acting on the CH-CH group of donors; flavin adenine dinucleotide binding
Process: oxidation-reduction process; metabolic process

Protein: probable acyl-CoA dehydrogenase (PA2550)